Caption: Zinc accumulates in cancer cells or macrophages depending on the type of tumor. Zn accumulation is characteristic of breast, esophageal, lung, and digestive cancer, and correlates with increased expression of cellular Zn importing proteins (ZIP), suggesting that this mechanism allows them to survive. In this context, the M2-like macrophages in the tumor microenvironment could render Zn-pool labile and readily accessible to cancer cells by metallothionein MT3 and ZnT efflux transporters. Unlike other cancer types, prostate and skin tumors have zinc levels lower than normal tissues. Malignant prostate cells lose zinc importer protein ZIP1 and the ability to accumulate zinc, this in turn is associated with a metabolic rewiring, an increased activity of mitochondrial aconitase (ACO) and consequent high citrate oxidation and respiration. In skin tumor, TAMs import zinc and sustain high intracellular levels by upregulation of ZIP8 and metallothioneins, so contributing to protection of cancer cells from Zn toxicity. Higher Zn abduction might be inferred as one of the mechanisms through which TAMs sustain high oxidative metabolism of cancer cells. In parts the figures are based on speculations and have been prepared by assembling in-house built cellular metabolic pathway outlines with a modified and adapted version of BioRender images.
Paper: Understanding Metal Dynamics Between Cancer Cells and Macrophages: Competition or Synergism?. Marina Serra, et al. Front Oncol. 2020;10:646. PMC7203474, F1
Pathway figure: Zinc accumulates in cancer cells or macrophages depending on the type of tumor
